MNXR194919: phosphoenolpyruvate--glycerone phosphotransferase

Reaction: DhaK (MNXM1137279) + hydroxyacetone (MNXM1744) + dihydroxyacetone (MNXM460) = Enzyme-ligand complex (MNXM162296)
Not balanced or not checked.
Compounds:
- DhaK (MNXM1137279; sabiorkM:31602)
- hydroxyacetone (MNXM1744; chebi:27957), C3H6O2, charge 0, SMILES CC(=O)CO
- dihydroxyacetone (MNXM460; chebi:16016), C3H6O3, charge 0, SMILES O=C(CO)CO
- Enzyme-ligand complex (MNXM162296; sabiorkM:29030)
EC numbers: 2.7.1.121 (phosphoenolpyruvate--glycerone phosphotransferase)

The same reaction in each source database:
- SABIO-RK 15480: Dihydroxyacetone + Hydroxyacetone + DhaK = Enzyme-ligand complex
